Organism: Homo sapiens
Category: Metabolite Pathway / Metabolic

## Description
Phosphatidylethanolamines (PE) are a class of phospholipids that incorporate a phosphoric acid headgroup into a diacylglycerol backbone. They are the second most abundant phospholipid in eukaryotic cell membranes, and contrary to phosphatidylcholine, it is concentrated with phosphatidylserine in the cell membrane's inner leaflet. In Homo sapiens, there exist two phosphatidylethanolamine biosynthesis pathways. In the visualization, all enzymes that are dark green in colour are membrane-localized. The first pathway synthesizes phosphatidylethanolamine from ethanolamine via the Kennedy pathway. First, the cytosol-localized enzyme choline/ethanolamine kinase catalyzes the conversion of choline into phosphocholine. Second, choline-phosphate cytidylyltransferase, localized to the endoplasmic reticulum membrane, catalyzes the conversion of phosphocholine to CDP-choline. Last, choline/ethanolaminephosphotransferase catalyzes phosphatidylcholine biosynthesis from CDP-choline. It requires either magnesium or manganese ions as cofactors. Phosphatidylethanolamine is also synthesized from phosphatidylserine at the mitochondrial inner membrane by phosphatidylserine decarboxylase. Phosphatidylserine, itself, is synthesized using a base-exchange reaction with phosphatidylcholine. This reaction is catalyzed by phosphatidylserine synthase which is located in the endoplasmic reticulum membrane.

## Reactions
1. Ethanolamine + Adenosine triphosphate => Adenosine diphosphate + Hydrogen Ion + O-Phosphoethanolamine; enzyme: Choline kinase alpha (CHKA); EC 2.7.1.82
2. Cytidine triphosphate + O-Phosphoethanolamine => CDP-Ethanolamine + Pyrophosphate; enzyme: Ethanolamine-phosphate cytidylyltransferase (PCYT2); EC 2.7.7.14
3. CDP-Ethanolamine + DG(9D3/13M5/0:0) => Cytidine monophosphate + PE(9D3/13M5); enzyme: Choline/ethanolaminephosphotransferase 1 (CEPT1)
4. PC(9D3/13M5) + L-Serine => PS(9D3/13M5) + Choline; enzyme: Phosphatidylserine synthase 1 (PTDSS1); EC 2.7.8.-
5. PS(9D3/13M5) => PE(9D3/13M5) + Carbon dioxide; enzyme: Phosphatidylserine decarboxylase proenzyme (PISD)

## Linked pathways
Phosphatidylcholine Biosynthesis via PC(9D3/13M5)

## Proteins
Phosphatidylserine synthase 1 (PTDSS1, P48651); Phosphatidylserine decarboxylase proenzyme (PISD, Q9UG56); Ethanolamine-phosphate cytidylyltransferase (PCYT2, Q99447); Choline/ethanolaminephosphotransferase 1 (CEPT1, Q9Y6K0); Choline kinase alpha (CHKA, P35790)

## Metabolites
Adenosine diphosphate; Adenosine triphosphate; CDP-Ethanolamine; Carbon dioxide; Choline; Cytidine monophosphate; Cytidine triphosphate; DG(9D3/13M5/0:0); Ethanolamine; Hydrogen Ion; L-Serine; O-Phosphoethanolamine; PC(9D3/13M5); PE(9D3/13M5); PS(9D3/13M5); Pyrophosphate

## References
PMID 22791820, PMID 10893425, PMID 19915674, PMID 1618328, PMID 16554811, PMID 15489334, PMID 9083101, PMID 14702039

Pathway: Phosphatidylethanolamine Biosynthesis PE(9D3/13M5) (SMP0030356, PW031238)